Dietary restriction suppresses proteotoxicity and enhances longevity by an hsf-1-dependent mechanism in C. elegans
Dietary restriction suppresses proteotoxicity and enhances longevity by an hsf-1-dependent mechanism in C. elegans. Katherine A. Steinkraus, et al. Aging Cell. ;7(3):394-404. PMC2709959, F7

(A). The effect of BD is mediated by hsf-1. Under conditions of abundant food, the dietary restriction pathway is inactive and hsf-1 activity and insulin/IGF-1-like signaling (IIS) are at normal levels. This leads to short life span and sensitivity to proteotoxicity. Under DR conditions, hsf-1 is activated along with other DR-responsive proteins (perhaps skn-1 and pha-4) to increase life span and suppress proteotoxicity. In mutants with reduced IIS, the DR pathway is inactive, but life span and resistance to proteotoxicity are increased through activation of daf-16. (B) BD and hsf-1 function in parallel to alter protein homeostasis. hsf-1 activity upregulates chaperone activity, which decreases the amount of misfolded proteins in vivo. At the same time, BD might both increase the rate of protein turnover and decrease the synthesis of new protein. These three factors would combine to improve protein homeostasis, decreasing the rate of aging.

Possible Caenorhabditis elegans genes, matched automatically to the figure's text: daf-2, hsf-1, skn-1, daf-16, pha-4
